Organism: Homo sapiens
Category: Metabolic

## Description
Metabolites of Lomitapide are predicted with biotransformer.

## Proteins
Cytochrome P450 3A4 (CYP3A4, P08684)

## Compounds and other labels in the diagram
Liver

## References
PMID 35536252, PMID 11181494, PMID 3460094, PMID 3267210

Pathway: Lomitapide Predicted Metabolism Pathway (SMP0174711)